MNXR192438: reaction in the MetaNetX namespace

Reaction: FMNH2 (MNXM1107623) + 2 H(+) (MNXM1) + ATP (MNXM3) = FMN (MNXM1364147) + dATP (MNXM286) + H2O (WATER)
Mass and charge balanced.
Compounds:
- FMNH2 (MNXM1107623; chebi:57618), C17H21N4O9P, charge -2, SMILES CC1=C(C)C=C2C(=C1)NC1=C(NC(=O)NC1=O)N2C[C@H](O)[C@H](O)[C@H](O)COP(=O)([O-])[O-]
- H(+) (MNXM1; mnx:PROTON), H, charge 1, SMILES [H+]
- ATP (MNXM3; chebi:30616), C10H12N5O13P3, charge -4, SMILES NC1=NC=NC2=C1N=CN2[C@@H]1O[C@H](COP(=O)([O-])OP(=O)([O-])OP(=O)([O-])[O-])[C@@H](O)[C@H]1O
- FMN (MNXM1364147; chebi:17621), C17H21N4O9P, charge 0, SMILES CC1=C(C)C=C2C(=C1)N=C1C(=O)NC(=O)N=C1N2C[C@H](O)[C@H](O)[C@H](O)COP(=O)(O)O
- dATP (MNXM286; chebi:61404), C10H12N5O12P3, charge -4, SMILES NC1=NC=NC2=C1N=CN2[C@H]1C[C@H](O)[C@@H](COP(=O)([O-])OP(=O)([O-])OP(=O)([O-])[O-])O1
- H2O (WATER; mnx:WATER), H2O, charge 0, SMILES [H]O[H]

The same reaction in each source database:
- BiGG ANTDR: DATP C10H12N5O12P3 + FMN C17H19N4O9P + H2O H2O = ATP C10H12N5O13P3 + Reduced FMN
